Pathway figure: Direct and indirect antitumor mechanisms of the somatostatin analogs in meningioma
Paper: Clinical Significance of Somatostatin Receptor (SSTR) 2 in Meningioma. Wei Wu, et al. Front Oncol. 2020;10:1633. PMC7494964, F2
Text mining of the figure suggests these Homo sapiens genes: SSTR2, VEGFA, VEGFB, VEGFC, VEGFD, PGF, PTPN11, PTPN6, NR0B2, AKT1, AKT2, AKT3, IFI27, PSMD9, ZNRD2, DCTN6, TMED7, H3P23, CDKN1B, CIB1, IGF1

Caption: The direct and indirect antitumor mechanisms of the somatostatin analogs in meningioma. Somatostatin analogs exert their direct antitumor effects by binding to SSTR2, which leads to the activation of SHP1 and SHP2. SHP2 can further activate SHP1. SHP1 mediates antiproliferative action through inhibiting the PI3K/Akt pathway and induces cell cycle arrest through down-regulating cyclin D1 while up-regulating p27/Kip 1. Suppressing secretion of VEGF and GH/IGF-1 and activating the immune system are involved in indirect antitumor mechanisms of somatostatin analogs. Abbreviations: Akt, protein kinase B; GH, growth hormone; insulin-like growth factor-1 (IGF-1); PI3K, phosphatidylinositol 3-kinase; SHP1, SH2-containing phosphatase-1; SHP2, SH2-containing phosphatase-2; SSTR, somatostatin receptor; and VEGF, vascular endothelial growth factor.
